Relations of Homo sapiens SH3BP2 in NCI Pathway Interaction Database, through Pathway Commons
These relations were computed from reaction records, so a cited paper may support only one of the underlying steps.

SH3BP2 catalyses a step that follows the step catalysed by AGT [PMID 1883394, 8125934, 9846481, 10677043, 11287959, 11355880 and 11 more]; PTP4A3 [PMID 1883394, 8125934, 9846481, 10677043, 11287959, 11355880 and 11 more].